Reaction: 2 decanoyl-CoA (MNXM1092836) + 6 dodecanoyl-CoA (MNXM1092909) + 10 tetradecanoyl-CoA (MNXM1104283) + 5 octadecanoyl-CoA (MNXM1104352) + 27 hexadecanoyl-CoA (MNXM1106160) + 24 (9Z)-octadecenoyl-CoA (MNXM1364155) + 17 (9Z)-hexadecenoyl-CoA (MNXM1364251) + 9 Octadecynoyl CoA n C182CoA (MNXM1768) + 1 Acyl sn glycerol 3 phosphate (MNXM728513) = Phosphatidate (yeast specific) (MNXM2554) + 100 CoA (MNXM727276)
Not balanced or not checked.
Compounds:
- decanoyl-CoA (MNXM1092836; chebi:61430), C31H50N7O17P3S, charge -4, SMILES CCCCCCCCCC(=O)SCCNC(=O)CCNC(=O)[C@H](O)C(C)(C)COP(=O)([O-])OP(=O)([O-])OC[C@H]1O[C@@H](N2C=NC3=C2N=CN=C3N)[C@H](O)[C@@H]1OP(=O)([O-])[O-]
- dodecanoyl-CoA (MNXM1092909; chebi:57375), C33H54N7O17P3S, charge -4, SMILES CCCCCCCCCCCC(=O)SCCNC(=O)CCNC(=O)[C@H](O)C(C)(C)COP(=O)([O-])OP(=O)([O-])OC[C@H]1O[C@@H](N2C=NC3=C2N=CN=C3N)[C@H](O)[C@@H]1OP(=O)([O-])[O-]
- tetradecanoyl-CoA (MNXM1104283; chebi:57385), C35H58N7O17P3S, charge -4, SMILES CCCCCCCCCCCCCC(=O)SCCNC(=O)CCNC(=O)[C@H](O)C(C)(C)COP(=O)([O-])OP(=O)([O-])OC[C@H]1O[C@@H](N2C=NC3=C2N=CN=C3N)[C@H](O)[C@@H]1OP(=O)([O-])[O-]
- octadecanoyl-CoA (MNXM1104352; chebi:57394), C39H66N7O17P3S, charge -4, SMILES CCCCCCCCCCCCCCCCCC(=O)SCCNC(=O)CCNC(=O)[C@H](O)C(C)(C)COP(=O)([O-])OP(=O)([O-])OC[C@H]1O[C@@H](N2C=NC3=C2N=CN=C3N)[C@H](O)[C@@H]1OP(=O)([O-])[O-]
- hexadecanoyl-CoA (MNXM1106160; chebi:57379), C37H62N7O17P3S, charge -4, SMILES CCCCCCCCCCCCCCCC(=O)SCCNC(=O)CCNC(=O)[C@H](O)C(C)(C)COP(=O)([O-])OP(=O)([O-])OC[C@H]1O[C@@H](N2C=NC3=C2N=CN=C3N)[C@H](O)[C@@H]1OP(=O)([O-])[O-]
- (9Z)-octadecenoyl-CoA (MNXM1364155; chebi:57387), C39H64N7O17P3S, charge -4, SMILES CCCCCCCC/C=C\CCCCCCCC(=O)SCCNC(=O)CCNC(=O)[C@H](O)C(C)(C)COP(=O)([O-])OP(=O)([O-])OC[C@H]1O[C@@H](N2C=NC3=C2N=CN=C3N)[C@H](O)[C@@H]1OP(=O)([O-])[O-]
- (9Z)-hexadecenoyl-CoA (MNXM1364251; chebi:61540), C37H60N7O17P3S, charge -4, SMILES CCCCCC/C=C\CCCCCCCC(=O)SCCNC(=O)CCNC(=O)[C@H](O)C(C)(C)COP(=O)([O-])OP(=O)([O-])OC[C@H]1O[C@@H](N2C=NC3=C2N=CN=C3N)[C@H](O)[C@@H]1OP(=O)([O-])[O-]
- Octadecynoyl CoA n C182CoA (MNXM1768; biggM:ocdycacoa)
- 1 Acyl sn glycerol 3 phosphate (MNXM728513; biggM:1ag3p_SC)
- Phosphatidate (yeast specific) (MNXM2554; biggM:pa_SC)
- CoA (MNXM727276; chebi:57287), C21H32N7O16P3S, charge -4, SMILES CC(C)(COP(=O)([O-])OP(=O)([O-])OC[C@H]1O[C@@H](N2C=NC3=C2N=CN=C3N)[C@H](O)[C@@H]1OP(=O)([O-])[O-])[C@@H](O)C(=O)NCCC(=O)NCCS

The same reaction in each source database:
- BiGG: Coenzyme A + 0.01 Phosphatidate  yeast specific C3540H6544O800P100 = 0.02 Decanoyl-CoA (n-C10:0CoA) + 0.06 Dodecanoyl-CoA (n-C12:0CoA) + 0.17 Hexadecenoyl-CoA (n-C16:1CoA) + 0.24 Octadecenoyl-CoA (n-C18:1CoA) + 0.27 Palmitoyl-CoA (n-C16:0CoA) + 0.05 Stearoyl-CoA (n-C18:0CoA) + 0.1 Tetradecanoyl-CoA (n-C14:0CoA) + 0.01 1 Acyl sn glycerol 3 phosphate C1920H3622O700P100 + 0.09 Octadecynoyl CoA  n C182CoA  C39H62N7O17P3S

Names: 1 Acyl glycerol 3 phosphate acyltransferase (yeast specific)

Source identifiers: BiGG AGAT_SC
MetaNetX MNXR142622
